Causal activity model. Organism: Mus musculus.

1. activity of Fkrp [mutant phenotype: PMID 27561302]
   is causally upstream of or within skeletal muscle fiber differentiation [mutant phenotype: PMID 27561302]

2. activity of B4galnt2 [direct assay: PMID 27561302]
   is causally upstream of or within skeletal muscle fiber differentiation [direct assay: PMID 27561302]

3. activity of Fkrp [mutant phenotype: PMID 27561302]
   is causally upstream of or within protein import [mutant phenotype: PMID 27561302]

4. activity of B4galnt2 [direct assay: PMID 27561302]
   is causally upstream of or within protein import [direct assay: PMID 27561302]

5. activity of Fkrp [mutant phenotype: PMID 27561302]
   is causally upstream of or within skeletal muscle tissue regeneration [mutant phenotype: PMID 27561302]

6. activity of B4galnt2 [direct assay: PMID 27561302]
   is causally upstream of or within skeletal muscle tissue regeneration [direct assay: PMID 27561302]

Gene products: B4galnt2, Fkrp

Model: Fkrp, Galgt2 mouse PMID:27561302